Organism: Homo sapiens
Source: CORUM
Cell line: HEK-234T cells
Purification: coimmunoprecipitation
Reference: PMID 20859254

Subunits (2):
- MTNR1A (melatonin receptor 1A): Melatonin receptor type 1A
- MTNR1B (melatonin receptor 1B): Melatonin receptor type 1B

Complex: MTNR1A-MTNR1B complex
These heterodimers contain two functional ligand binding sites that maintain their respective selectivity for melatonin receptor 1 (MT1) and MT2 ligands. Occupation of either binding site is sufficient to induce a conformational change within the heterodimer. Taken together, these results show that the probability of GPCR heterodimer formation may be equal to or even higher than that of the corresponding homodimers and that specific properties of heterodimers can be revealed using a BRET-based ligand/receptor interaction assay (PMID:15266022). Melatonin MT1/MT2 heteromers mediated the effect of melatonin on the light sensitivity of rod photoreceptors in mice. This effect of melatonin involved activation of the heteromer-specific phospholipase C and protein kinase C (PLC/PKC) pathway and was abolished in MT1-/- or MT2-/- mice, as well as in mice overexpressing a nonfunctional MT2 mutant that interfered with the formation of functional MT1/MT2 heteromers in photoreceptor cells (PMID: 24106342).
Synonyms: MT1-MT2 complex
Functions: G protein-coupled receptor signaling pathway
Drugs: Luzindole (N-acetyl-2-benzyltryptamine) and 4P-PDOT (4-phenyl-2-propionamidotetralin) are the two most widely used pharmacological tools to discriminate between MT1 and MT2 in native tissues and animal studies. BRET data indicate that these MT2-selective compounds have similar or even higher affinity for MT1/MT2 heterodimers (PMID: 18493248).
